Organism: Homo sapiens
Source: TRRUST v2
Content: regulatory links found by sentence-based text mining and checked by hand

Activated targets (1):
- GH2 (growth hormone 2): PMID 16772323

Targets, direction not stated (1):
- CDH1 (cadherin 1): PMID 24186199

Transcription factor: FOXF1 (forkhead box F1)
